# INTS10
Organism: Homo sapiens
Identifier: Q9NVR2
Protein name: Integrator complex subunit 10

Regulation collected from pathway and interaction resources:
1. MYC (Myc proto-oncogene protein) activates INTS10 [SPIKE; PMID 17093053]
2. RAF1 (RAF proto-oncogene serine/threonine-protein kinase) acts on INTS10 [HPRD, PhosphoPoint; PMID 12620389]
3. Binding partners, no direction known: INTS14 [HINT, IntAct; PMID 26496610, 32647223, 33548203, 33961781, 38570683]

Intercellular roles and location: intracellular